((3Z)-N-(3-chlorophenyl)-3-((3,5-dimethyl-4-((4-methylpiperazin-1-yl)carbonyl)-1H-pyrrol-2-yl)methylene)-N-methyl-2-oxo-2,3-dihydro-1H-indole-5-sulfonamide)
organism not stated, Comparative Toxicogenomics Database, MeSH C478479

((3Z)-N-(3-chlorophenyl)-3-((3,5-dimethyl-4-((4-methylpiperazin-1-yl)carbonyl)-1H-pyrrol-2-yl)methylene)-N-methyl-2-oxo-2,3-dihydro-1H-indole-5-sulfonamide) affects the activity of protein mutant form:
- MET (PMID 18632630)

Interactions in context:
- ((3Z)-N-(3-chlorophenyl)-3-((3,5-dimethyl-4-((4-methylpiperazin-1-yl)carbonyl)-1H-pyrrol-2-yl)methylene)-N-methyl-2-oxo-2,3-dihydro-1H-indole-5-sulfonamide) inhibits the reaction [HGF protein results in increased phosphorylation of MET protein] (PMID 18632630)
- ((3Z)-N-(3-chlorophenyl)-3-((3,5-dimethyl-4-((4-methylpiperazin-1-yl)carbonyl)-1H-pyrrol-2-yl)methylene)-N-methyl-2-oxo-2,3-dihydro-1H-indole-5-sulfonamide) results in decreased phosphorylation of and results in decreased activity of MET protein (PMID 18632630)
- MET protein mutant form results in decreased susceptibility to ((3Z)-N-(3-chlorophenyl)-3-((3,5-dimethyl-4-((4-methylpiperazin-1-yl)carbonyl)-1H-pyrrol-2-yl)methylene)-N-methyl-2-oxo-2,3-dihydro-1H-indole-5-sulfonamide) (PMID 18632630)
- nilotinib inhibits the reaction [MET protein mutant form results in decreased susceptibility to ((3Z)-N-(3-chlorophenyl)-3-((3,5-dimethyl-4-((4-methylpiperazin-1-yl)carbonyl)-1H-pyrrol-2-yl)methylene)-N-methyl-2-oxo-2,3-dihydro-1H-indole-5-sulfonamide)] (PMID 18632630)
